Glyoxylate Metabolism in Escherichia coli NA114
Subsystem of iECNA114_1301, a genome-scale metabolic model of Escherichia coli NA114. It holds 4 reactions and 4 genes.
The model file names no subsystems; reactions are grouped by the subsystem or pathway that their identifiers have in BiGG, VMH, KEGG or MetaCyc, so a group may be only a fragment of its pathway.

- 2 Glyoxylate + H+ => 2-Hydroxy-3-oxopropanoate + CO2 in the cytosol. Glyoxalate carboligase (EC 4.1.1.47), encoded by ECNA114_0485.
- ATP + (R)-Glycerate => 3-Phospho-D-glycerate + ADP + H+ in the cytosol. Glycerate kinase (EC 2.7.1.31), encoded by ybbZ.
- Glyoxylate + H+ + NADH => Glycolate + NAD+ in the cytosol. Glycolate dehydrogenase (NAD) (EC 1.1.1.79, 1.1.1.26, 1.1.1.29), encoded by tkrA or ghrA.
- Glyoxylate + H+ + NADPH => Glycolate + NADP+ in the cytosol. Glycolate dehydrogenase (NADP) (EC 1.1.1.79), encoded by ghrA or tkrA.

Genes: ECNA114_0485, ybbZ, tkrA, ghrA